Wnt/Beta-catenin signaling pathway
Targeting β-Catenin Signaling by Natural Products for Cancer Prevention and Therapy. Wen-Kai Yu, et al. Front Pharmacol. 2020;11:984. PMC7338604, F1

The Wnt/β-catenin signaling pathway. (A) In the Wnt-off state, the β-catenin destruction complex is formed by Axin, APC, GSK3β, and CK1α and promotes the phosphorylation of β-catenin. The E3 ligase β-TrCP further induces β-catenin ubiquitination and proteasomal degradation. E-cadherin and β-catenin also form complex to enhance cell adhesion. (B) In the Wnt-on state, Wnt proteins bind to Frizzled receptor and LRP co-receptor and recruit and activate Dishevelled, which further inhibits the activity of GSK3β and releases β-catenin from the destruction complex. The stable β-catenin subsequently translocates into the nucleus, interacts with TCF/LEF, and promotes the transcription of its down-stream target genes. APC, adenomatous polyposis coli; β-TrCP, β-Transducin repeat-containing protein; CK1α, casein kinase 1α; GSK3β, glycogen synthase kinase 3β; LRP, low-density lipoprotein receptor-related protein; TCF/LEF, T cell factor/lymphocyte enhancer factor.

Automatic matches of the figure's words to Homo sapiens gene names (unchecked): CDH1, CTNNB1, APC
